MNXR180818: phospholipid: diacylglycerol acyltransferase (18:1(11Z))

Reaction: TG(18:1(11Z)/18:1(9Z)/18:1(11Z)) (MNXM135915) + 1-octadec-11-enoyl-sn-glycerol 3-phosphate (MNXM732146) = 1,2-Diacyl-sn-glycerol (1-(11Z)-octadecenoyl,2-(9Z)-octadecenoyl, 18:1(11Z)/18:1(9Z)) (MNXM145566) + 1-(11Z)-octadecenoyl,2-(11Z)-octadecenoyl-sn-glycerol 3-phosphate (MNXM145833)
Not balanced or not checked.

The same reaction in each source database:
- ModelSEED rxn35060 (phospholipid: diacylglycerol acyltransferase (18:1(11Z)); R_PLDAGAT18111Z1819Z18111Z2): 1,2-Diacyl-sn-glycerol (1-(11Z)-octadecenoyl,2-(9Z)-octadecenoyl, 18:1(11Z)/18:1(9Z)) + 1-(11Z)-octadecenoyl,2-(11Z)-octadecenoyl-sn-glycerol 3-phosphate = 1-octadec-11-enoyl-sn-glycerol 3-phosphate + Triacylglycerol (18:1(11Z)/18:1(9Z)/18:1(11Z))
